PARD6A: pathway-derived functional interactions
Reactome functional interaction network. Organism: Homo sapiens.

PARD6A acts on [activation] DLG1, GSK3B, PAK2, PAK4, TIAM1.
PARD6A acts on [catalysis, same complex, shared input] RPS27A, UBA52, UBB, UBC.
PARD6A acts on [catalysis] PRICKLE1.
PARD6A is acted on by [activation, same complex, shared input] CDC42.
PARD6A is acted on by [activation, same reaction] SRC.
PARD6A is acted on by [activation] FZD5, RHOQ, ROCK1, ROCK2, TRIP10, WNT5A.
PARD6A is functionally linked, without direction, to [same complex, shared input] F11R, FKBP1A, KIRREL1, NPHS1, RAC1, RHOU, SMURF1, SMURF2, TGFB1, TGFBR1, TGFBR2.
PARD6A is functionally linked, without direction, to [same complex] ARHGEF18, CDH1, CGN, CTNNA1, CTNNB1, DVL2, F2RL2, NUMB, OCLN, PARD3, PRKCE, PRKCI, PRKCZ, RHOA.
PARD6A is functionally linked, without direction, to [same reaction] YES1.
PARD6A is functionally linked, without direction, to [shared input] TGFBR3.